RHEA:63384: 1-O-octadecyl-2-acetyl-sn-glycero-3-phosphocholine + H2O = 1-O-octadecyl-2-acetyl-sn-glycerol + phosphocholine + H(+)

Participants:
- 1-O-octadecyl-2-acetyl-sn-glycero-3-phosphocholine [2-O-acetyl-1-O-octadecyl-sn-glycero-3-phosphocholine]: CHEBI:52450; formula C28H58NO7P, charge 0; SMILES CCCCCCCCCCCCCCCCCCOC[C@H](COP(=O)([O-])OCC[N+](C)(C)C)OC(C)=O
- H2O [water]: CHEBI:15377; formula H2O, charge 0; SMILES O
- 1-O-octadecyl-2-acetyl-sn-glycerol: CHEBI:147296; formula C23H46O4, charge 0; SMILES CCCCCCCCCCCCCCCCCCOC[C@H](CO)OC(C)=O
- phosphocholine [choline phosphate(1−)]: CHEBI:295975; formula C5H13NO4P, charge -1; SMILES C[N+](C)(C)CCOP(=O)([O-])[O-]
- H(+) [hydron]: CHEBI:15378; formula H, charge 1; SMILES [H+]
Reaction SMILES (left to right): CCCCCCCCCCCCCCCCCCOC[C@H](COP(=O)([O-])OCC[N+](C)(C)C)OC(C)=O.[H]O[H]>>CCCCCCCCCCCCCCCCCCOC[C@H](CO)OC(C)=O.C[N+](C)(C)CCOP(=O)([O-])[O-].[H+]
Status: approved, chemically balanced.
Specific form of: a 1-O-alkyl-2-acetyl-sn-glycero-3-phosphocholine + H2O = a 1-O-alkyl-2-acetyl-sn-glycerol + phosphocholine + H(+) (RHEA:63380)

Enzymes curated in Swiss-Prot (3 proteins, 3 organisms):
- Rattus norvegicus (Rat): Enpp7, Ectonucleotide pyrophosphatase/phosphodiesterase family member 7 (Q5EZ72; physiological direction left-to-right; experimental; PMID:16255717)
- Homo sapiens (Human): ENPP7, Ectonucleotide pyrophosphatase/phosphodiesterase family member 7 (Q6UWV6; physiological direction left-to-right; by similarity)
- Mus musculus (Mouse): Enpp7, Ectonucleotide pyrophosphatase/phosphodiesterase family member 7 (Q3TIW9; physiological direction left-to-right; by similarity)

Literature: PMID:16255717
